Text mining of the figure suggests these Homo sapiens genes: CRK, MAPK14, MAPK1, AIMP2, GRAP2, AHSA1, POLDIP2, MAPK11, MAPK12, MAPK13, EPHB2, MAPK3, TNF, CCR7, CCL21

Caption: Schematic illustration of the mechanism of prostate cancer cell migration within the microenvironment of lymph node metastasis. (a), Tumor necrosis factor‐α (TNF‐α) is secreted from prostate cancer cells. (b), Low‐dose TNF‐α induces TNF‐α in an autocrine manner. (c), Low‐dose TNF‐α also induces the phosphorylation of ERK. (d), Phosphorylation of ERK increases C‐C chemokine receptor 7 (CCR7) expression. Given the abundance of C‐C chemokine ligand 21 (CCL21), the ligand for CCR7, in the microenvironment of lymph node metastasis, the CCL21/CCR7 signaling pathway is activated. (e), CCL21/CCR7 signaling subsequently induces the phosphorylation (P) of p38. (f), Phosphorylated p38 is a key molecule for prostate cancer cell migration within the microenvironment of lymph node metastasis. This mechanism could account for multiple lymph node metastases, from sentinel to more centrally located lymph nodes
Paper: Tumor necrosis factor‐α induces prostate cancer cell migration in lymphatic metastasis through CCR7 upregulation. Aerken Maolake, et al. Cancer Sci. 2018 May;109(5):1524-1531. PMC5980342, F6
Pathway figure: Schematic illustration of the mechanism of prostate cancer cell migration within the microenvironment of lymph node metastasis
